# monolysocardiolipin acyltransferase
KEGG ortholog K13511
Symbol: TAZ
EC: 2.3.1.-

## Reactions catalysed
- Acyl-CoA + Monolysocardiolipin <=> CoA + Cardiolipin (R09037)

## Pathways
- Glycerophospholipid metabolism (map00564)

## Diseases
- Barth syndrome (H00654)
- 3-Methylglutaconic aciduria (H00754)

## Functional classification
- KEGG Orthology (KO) > Brite Hierarchies > Protein families: metabolism > Lipid biosynthesis proteins
- Lipid biosynthesis proteins > Phospholipid acyltransferase > LPAAT/LPLAT

## Genes in model organisms
- Homo sapiens (human): TAFAZZIN
- Mus musculus (house mouse): Tafazzin
- Drosophila melanogaster (fruit fly): Taz
- Caenorhabditis elegans (nematode): acl-3
- Saccharomyces cerevisiae (budding yeast): TAZ1
- Arabidopsis thaliana (thale cress): At1g78690p, AT3G05510
- Rattus norvegicus (rat): Tafazzin
- Danio rerio (zebrafish): tafazzin
- Oryza sativa japonica (Japanese rice): 4326817, 4337323

## References
- Bione S et al. A novel X-linked gene, G4.5. is responsible for Barth syndrome. Nat Genet 12:385-9 (1996) PMID:8630491
- Shindou H et al. A single enzyme catalyzes both platelet-activating factor production and membrane biogenesis of inflammatory cells. Cloning and characterization of acetyl-CoA:LYSO-PAF acetyltransferase. J Biol Chem 282:6532-9 (2007) doi:10.1074/jbc.M609641200
- Hauff KD and Hatch GM. Cardiolipin metabolism and Barth Syndrome. Prog Lipid Res 45:91-101 (2006) doi:10.1016/j.plipres.2005.12.001
